MNXR97163: CDP-diacylglycerol synthetase (n-C18 2)

Reaction: CTP (MNXM1103718) + 1,2-dioctadec-9-12-dienoyl-sn-glycerol 3-phosphate (MNXM147354) = diphosphate (MNXM11) + CDP-1,2-dioctadec-9-12-dienoylglycerol (MNXM148137)
Not balanced or not checked.

The same reaction in each source database:
- BiGG DASYN182_9_12 (CDP-diacylglycerol synthetase (n-C18 2)): Diphosphate + CDP-1,2-dioctadec-9-12-dienoylglycerol = CTP C9H12N3O14P3 + H+ + 1,2-dioctadec-9-12-dienoyl-sn-glycerol 3-phosphate
